Organism: Homo sapiens

Regulation collected from pathway and interaction resources:
- SEC23IP (SEC23-interacting protein) activates [this gene product] [HINT, HuRI, IntAct, SIGNOR; PMID 33961781, 32296183, 10400679]
- ULK1 (Serine/threonine-protein kinase ULK1) acts on [this gene product] [PhosphoSite, REACH, RLIMS-P, Sparser; PMID 28486929, 31595159, 33511128]
- SAR1A (Small COPII coat GTPase SAR1A) activates [this gene product] [Macrophage, SIGNOR; PMID 11208115, 30605680]
- CDK16 (Cyclin-dependent kinase 16) acts on [this gene product] [HPRD, Lit-BM-17, PhosphoPoint; PMID 16091426]
- CDK18 (Cyclin-dependent kinase 18) acts on [this gene product] [HPRD, PhosphoPoint; PMID 16091426]
- Signalling regulators without a cited paper, each activates [this gene product]: SAR1B [Wang]
- HIF1A (Hypoxia-inducible factor 1-alpha) regulates transcription of [this gene product] [HTRIdb; PMID 19828020]
- hsa-miR-200b-3p targets the mRNA of [this gene product] [miRTarBase; PMID 24337069]
- hsa-miR-200c targets the mRNA of [this gene product] [miRTarBase; PMID 23497265]
- Phosphorylation at Ser207 by ULK1 [PhosphoSite, REACH, RLIMS-P, Sparser; PMID 28486929, 31595159, 33511128]
- Phosphorylation at Thr405 by ULK1 [PhosphoSite, REACH, Sparser; PMID 28486929, 31595159, 33511128]
- Binding partners, no direction known: MIA3 [DOMINO, HINT, HuRI; PMID 19269366, 27551091, 28442536]; NDRG1 [HPRD, SPIKE; PMID 17220478, 17145710]; SEC13 [HINT, Macrophage; PMID 18692470, 35271311, 11208115]; SEC16A [HINT, HPRD; PMID 17192411, 26496610, 33961781]; SEC23B [HINT, HuRI, IntAct; PMID 33961781, 32296183]; SEC24A [HINT, Macrophage; PMID 17499046, 18843296, 28594326, 33961781, 35271311, 11208115]; SEC24B [HINT, HPRD, IntAct, SPIKE; PMID 10075675, 33961781, 35271311, 17145710]; SEC24C [HINT, HPRD, IntAct, Lit-BM-17, SPIKE; PMID 10075675, 18692470, 33961781, 35271311, 17145710]; SEC24D [HINT, HuRI, IntAct; PMID 18843296, 27551091, 33961781, 35271311]

Intercellular roles and location: intracellular

Target: SEC23A
Identifier: Q15436
Protein name: Protein transport protein Sec23A